# 1-aminocyclopropane-1-carboxylate oxygenase (ethylene-forming)
KEGG reaction R07214

Equation
1-Aminocyclopropane-1-carboxylate + Ascorbate + Oxygen <=> Ethylene + Cyanide ion + Dehydroascorbate + CO2 + 2 H2O

Compounds
- H2O (C00001, H2O)
- Oxygen (C00007, O2)
- CO2 (C00011, CO2)
- Ascorbate (C00072, C6H8O6)
- Cyanide ion (C00177, CN)
- 1-Aminocyclopropane-1-carboxylate (C01234, C4H7NO2)
- Dehydroascorbate (C05422, C6H6O6)
- Ethylene (C06547, C2H4)

Substrate-product pairs
- Ascorbate / Dehydroascorbate (RC00092)
- 1-Aminocyclopropane-1-carboxylate / Ethylene (RC01868)

Pathways
- Cysteine and methionine metabolism (map00270)
- Metabolic pathways (map01100)
- Biosynthesis of secondary metabolites (map01110)

Modules
- Ethylene biosynthesis, methionine => ethylene (M00368)

Enzymes
- aminocyclopropanecarboxylate oxidase (EC 1.14.17.4)

Orthologs
- aminocyclopropanecarboxylate oxidase (K05933): Arabidopsis EFE, AT1G12010, ACO2, AT1G77330, ACO1

Cross-references
- RHEA: 23643
